enviPath rule bt0077-441: Peroxide > primary Alcohol

SMIRKS Representation
[H:4][#8]-[#8:2]-[#6:3]>>[H:4][#8:2]-[#6:3]
Reactant SMARTS
[H:4][#8]-[#8:2]-[#6:3]
Reactant Filter SMARTS
Product SMARTS
[H:4][#8:2]-[#6:3]
Product Filter SMARTS
Included in Composite Rules
bt0077
Scenarios
Reactions
Eawag BBD reaction r0684
Pathways
n-Octane
